IFNA14: innate immunity interactions
Curated in InnateDB. Organism: Homo sapiens.

CREBBP interacts with IFNA14 (physical association; IFNA14 dna). chromatin immunoprecipitation assays, fibrosarcoma cell line, PMID 19349300
EP300 interacts with IFNA14 (physical association; IFNA14 dna). chromatin immunoprecipitation assays, fibrosarcoma cell line, PMID 19349300
IRF1 interacts with IFNA14 (physical association; IFNA14 dna). affinity chromatography technology, macrophage, peripheral blood mononuclear cell, PMID 15699120
IRF3 interacts with IFNA14 (physical association; IFNA14 dna). chromatin immunoprecipitation assays, fibrosarcoma cell line, PMID 19349300; affinity chromatography technology, dendritic cell, monocyte-derived dendritic cell, PMID 16014923
IRF5 interacts with IFNA14 (physical association; IFNA14 dna). pull down, fibrosarcoma cell line, PMID 11303025; chromatin immunoprecipitation assays, fibrosarcoma cell line, PMID 11303025; unspecified method, PMID 11303025
IRF7 interacts with IFNA14 (physical association; IFNA14 dna). affinity chromatography technology, macrophage, peripheral blood mononuclear cell, PMID 15699120; electrophoretic mobility shift assay, kidney cell line, PMID 10938111; affinity chromatography technology, dendritic cell, monocyte-derived dendritic cell, PMID 16014923; affinity chromatography technology, epithelial cell of lung, lung adenocarcinoma cell line, PMID 16537619; unspecified method, PMID 11303025
IRF7 interacts with IFNA14 (transcriptional regulation; IFNA14 dna). chromatin immunoprecipitation assays, fibrosarcoma cell line, PMID 19349300